MNXR197405: 1-O-(4-hydroxycinnamoyl)-beta-D-glucose:cyanidin 3-O-(6-O-beta-D-glucosyl-2-O-beta-D-xylosyl-beta-D-galactoside) 6'''-O-(4-hydroxycinnamoyl)transferase

Reaction: beta-D-glucose (MNXM1364060) + cyanidin 3-O-[6-O-(6-O-4-hydroxycinnamoyl-beta-D-glucosyl)-2-O-beta-D-xylosyl-beta-D-galactoside] (MNXM1368962) + H(+) (MNXM1) = cyanidin 3-O-(6-O-glucosyl-2-O-xylosylgalactoside) betaine (MNXM1368532) + 1-O-[(E)-4-coumaroyl]-beta-D-glucose (MNXM8980)
Mass and charge balanced.
EC numbers: 2.3.1.213 (cyanidin 3-O-(6-O-glucosyl-2-O-xylosylgalactoside) 6'''-O-hydroxycinnamoyltransferase)

The same reaction in each source database:
- KEGG R10236 (1-O-(4-hydroxycinnamoyl)-beta-D-glucose:cyanidin 3-O-(6-O-beta-D-glucosyl-2-O-beta-D-xylosyl-beta-D-galactoside) 6'''-O-(4-hydroxycinnamoyl)transferase): p-Coumaroyl-D-glucose + Cyanidin 3-O-(6''-glucosyl-2''-xylosylgalactoside) <=> beta-D-Glucose + Cyanidin 3-O-[6-O-(6-O-4-hydroxycinnamoyl-beta-D-glucosyl)-2-O-beta-D-xylosyl-beta-D-galactoside]
- Rhea 35399: cyanidin 3-O-(6-O-glucosyl-2-O-xylosylgalactoside) betaine + 1-O-[(E)-4-coumaroyl]-beta-D-glucose = cyanidin 3-O-[6-O-(6-O-4-hydroxycinnamoyl-beta-D-glucosyl)-2-O-beta-D-xylosyl-beta-D-galactoside] + beta-D-glucose + H(+)
